Kinetic measurements of one enzymatic reaction
Aspergillus awamori: xylan 1,4-beta-xylosidase (EC 3.2.1.37).
  - forward direction; rate law Michaelis-Menten; concentration(4-Nitrophenyl-alpha-L-arabinopyranoside) 0.00136 to 0.068 M, kcat 31.5 ± 2.6 s^-1, kcat/Km(4-Nitrophenyl-alpha-L-arabinopyranoside) 4600 M^-1 s^-1, Km(4-Nitrophenyl-alpha-L-arabinopyranoside) 0.0068 ± 0.001 M
Escherichia coli: beta-galactosidase (EC 3.2.1.23).
  - forward direction; pH 7, 25 °C; kcat 211 s^-1, Km(4-Nitrophenyl-alpha-L-arabinopyranoside) 0.0116 M, concentration(4-Nitrophenyl-alpha-L-arabinopyranoside) 0.002 M, kcat/Km(4-Nitrophenyl-alpha-L-arabinopyranoside) 1.82e+04 M^-1 s^-1
Escherichia coli: beta-galactosidase (EC 3.2.1.23), lacZ (P00722). Source: A study of the relationships of interactions between Asp-201, Na+ or K+, and galactosyl C6 hydroxyl and their effects on binding and reactivity of beta-galactosidase (PMID 15060622).
  - forward direction; recombinant; pH 7, 25 °C; Vmax 0.0003 ± 3.333e-05 katal g^-1, Km(4-Nitrophenyl-alpha-L-arabinopyranoside) 0.012 ± 0.001 M
  - forward direction; activated by Na+; recombinant; pH 7, 25 °C; Km(4-Nitrophenyl-alpha-L-arabinopyranoside) 0.013 ± 0.003 M, concentration(Na+) 0.15 M, Vmax 0.00035 ± 3.333e-05 katal g^-1
  - forward direction; activated by K+; recombinant; pH 7, 25 °C; concentration(K+) 0.15 M, Km(4-Nitrophenyl-alpha-L-arabinopyranoside) 0.012 ± 0.004 M, Vmax 0.0003 ± 6.667e-05 katal g^-1
Escherichia coli: beta-galactosidase (EC 3.2.1.23), lacZ (P00722). Source: The beta-galactosidase (Escherichia coli) reaction is partly facilitated by interactions of His-540 with the C6 hydroxyl of galactose (PMID 8662937).
  - forward direction
  values for mutant H540E, pH 7.0, 25.0 °C: Km(4-Nitrophenyl-alpha-L-arabinopyranoside) 0.006 M, kcat(4-Nitrophenyl-alpha-L-arabinopyranoside) 8.2 s^-1, kcat/Km(4-Nitrophenyl-alpha-L-arabinopyranoside) 1300 M^-1 s^-1
  values for wildtype, pH 7.0, 25.0 °C: Km(4-Nitrophenyl-alpha-L-arabinopyranoside) 0.0116 M, kcat(4-Nitrophenyl-alpha-L-arabinopyranoside) 211 s^-1, kcat/Km(4-Nitrophenyl-alpha-L-arabinopyranoside) 1.82e+04 M^-1 s^-1
  values for mutant H540N, pH 7.0, 25.0 °C: Km(4-Nitrophenyl-alpha-L-arabinopyranoside) 0.00073 M, kcat(4-Nitrophenyl-alpha-L-arabinopyranoside) 2 s^-1, kcat/Km(4-Nitrophenyl-alpha-L-arabinopyranoside) 2700 M^-1 s^-1
  values for mutant H540F, pH 7.0, 25.0 °C: Km(4-Nitrophenyl-alpha-L-arabinopyranoside) 0.00057 M, kcat(4-Nitrophenyl-alpha-L-arabinopyranoside) 11.9 s^-1, kcat/Km(4-Nitrophenyl-alpha-L-arabinopyranoside) 2.09e+04 M^-1 s^-1
Homo sapiens: beta-glucosidase (EC 3.2.1.21), GBA3 (Q9H227). Source: Functional expression of human liver cytosolic b-glucosidase in Pichia pastoris (PMID 11784319).
  - forward direction; tissue liver; rate law Michaelis-Menten; recombinant; pH 6.5, 37 °C; kcat 5.97 ± 0.45 s^-1, Km(4-Nitrophenyl-alpha-L-arabinopyranoside) 0.00057 ± 8e-05 M, kcat/Km(4-Nitrophenyl-alpha-L-arabinopyranoside) 1.04e+04 M^-1 s^-1
Homo sapiens: beta-glucosidase (EC 3.2.1.21), GBA3 (Q9H227). Source: The crystal structure of human cytosolic beta-glucosidase unravels the substrate aglycone specificity of a family 1 glycoside hydrolase (PMID 17555766).
  - forward direction; recombinant; pH 6.5, 37 °C; Km(4-Nitrophenyl-alpha-L-arabinopyranoside) 0.00019 ± 1e-05 M, kcat 1.88 ± 0.02 s^-1, specific enz. activity 3.333e-05 katal g^-1, kcat/Km(4-Nitrophenyl-alpha-L-arabinopyranoside) 9900 M^-1 s^-1, concentration(4-Nitrophenyl-alpha-L-arabinopyranoside) 3.8e-05 to 0.00095 M
  - forward direction
Medicago sativa: alpha-N-arabinofuranosidase (EC 3.2.1.55), Xyl1 (A5JTQ2). Source: Molecular cloning of a bifunctional beta-xylosidase/alpha-L-arabinosidase from alfalfa roots: heterologous expression in Medicago truncatula and substrate specificity of the purified enzyme (PMID 17615411).
  - forward direction; tissue root; rate law Michaelis-Menten; recombinant; pH 5, 37 °C; concentration(4-Nitrophenyl-alpha-L-arabinopyranoside) 0.0001 to 0.004 M, Km(4-Nitrophenyl-alpha-L-arabinopyranoside) 0.0012 M, kcat 1.75 s^-1, kcat/Km(4-Nitrophenyl-alpha-L-arabinopyranoside) 1460 M^-1 s^-1
Oryza sativa: beta-glucosidase (EC 3.2.1.21), BGLU7 (Q75I93). Source: Beta-glucosidase, exo-beta-glucanase and pyridoxine transglucosylase activities of rice BGlu1 (PMID 14692878).
  - forward direction; rate law Michaelis-Menten; recombinant; pH 5, 30 °C; Km(4-Nitrophenyl-alpha-L-arabinopyranoside) 0.00121 ± 0.00013 M, kcat/Km(4-Nitrophenyl-alpha-L-arabinopyranoside) 1030 ± 50 M^-1 s^-1, kcat 1.24 ± 0.19 s^-1

Reaction: H2O + 4-Nitrophenyl-alpha-L-arabinopyranoside <-> alpha-L-Arabinose + p-Nitrophenol (SABIO-RK)